heparin degradation (MetaCyc pathway; reactions matched in BKMS-react)

- disulfoglucosamine-6-sulfatase (EC 3.1.6.11): 2-N,6-O-disulfo-D-glucosamine + H2O = 2-N-sulfo-D-glucosamine + sulfate
   note: natural substrates
   ids: KEGG R03216; MetaCyc DISULFOGLUCOSAMINE-6-SULFATASE-RXN; BRENDA BR19201
- N-sulfoglucosamine sulfohydrolase (EC 3.10.1.1) [Homo sapiens SGSH]: N-sulfo-D-glucosamine + H2O = D-glucosamine + sulfate
   note: natural substrates
   ids: KEGG R01963; MetaCyc N-SULFOGLUCOSAMINE-SULFOHYDROLASE-RXN; BRENDA BR29494
- heparin lyase (EC 4.2.2.7): heparin = 4-deoxy-2-O-sulfo-beta-L-erythro-hex-4-enopyranuronosyl-(1,4)-D-N-sulfoglucosamine 6-O-sulfate
   note: natural substrates, polymer
   ids: MetaCyc 4.2.2.7-RXN
- iduronate-2-sulfatase (EC 3.1.6.13) [Homo sapiens IDS; Mus musculus Ids]: 4-deoxy-2-O-sulfo-beta-L-erythro-hex-4-enopyranuronosyl-(1,4)-D-N-sulfoglucosamine 6-O-sulfate + H2O = 4-deoxy-beta-L-erythro-hex-4-enopyranuronosyl-(1,4)-D-N-sulfoglucosamine 6-O-sulfate + sulfate + H+
   note: natural substrates
   ids: MetaCyc RXN-16483
- glucuronosyl-disulfoglucosamine glucuronidase (EC 3.2.1.56): 4-deoxy-beta-L-erythro-hex-4-enopyranuronosyl-(1,4)-D-N-sulfoglucosamine 6-O-sulfate + H2O = 4-deoxy-L-threo-hex-4-enopyranuronate + N,6-O-disulfo-D-glucosamine
   note: natural substrates
   ids: MetaCyc RXN-16484
Gene names in square brackets are Swiss-Prot proteins with that EC number.